Pathway figure: Chromothripsis and telomere crisis: engines of genome instability
Paper: Chromothripsis and telomere crisis: engines of genome instability. Sally M Dewhurst. Curr Opin Genet Dev. ;60:41-47. PMC7230029, F2
Possible Homo sapiens genes, matched automatically to the figure's text: CGAS, IFNA1

Caption: Recent work has uncovered many types of genomic instability that lead to exposure of DNA to the cytoplasm, for example micronuclei and DNA bridges. Cytosolic DNA exposure can lead to signaling through the cGAS/STING pathway. Autophagy has been shown to be a prominent feature of cells in crisis. The exact details of the mechanisms linking cGAS/STING pathway activation to autophagy induction have not yet been fully elucidated.
